PLEKHG2: innate immunity interactions
Curated in InnateDB. Organism: Homo sapiens.

- APP physically associates with PLEKHG2 (physical association). protein array, PMID 21832049